MNXR205392: reaction in the MetaNetX namespace

Reaction: O-octadecanoyl-(R)-carnitine [side 1] + (S)-carnitine [side 2] = O-octadecanoyl-(R)-carnitine [side 2] + (S)-carnitine [side 1]
Mass and charge balanced. Transport between compartments.

The same reaction in each source database:
- VMH HMR_2655: L-Carnitine [cytosol] + stearoylcarnitine [mitochondrion] => L-Carnitine [mitochondrion] + stearoylcarnitine [cytosol]
- VMH HMR_2817: L-Carnitine [cytosol] + stearoylcarnitine [endoplasmic reticulum] => stearoylcarnitine [cytosol] + L-Carnitine [endoplasmic reticulum]
